# TRPV4 (transient receptor potential cation channel subfamily V member 4)

Organism: Homo sapiens
Source: PhosphoSitePlus regulatory sites

Modified sites with a known effect (5):
- S162 phosphorylation: FDIVSRGsTADLDGL | function: activity, induced | PMID 19661060
- T175 phosphorylation: GLLPFLLtHKKRLTD | function: activity, induced | PMID 19661060
- S189 phosphorylation: DEEFREPsTGKTCLP | function: activity, induced | PMID 19661060
- T813 phosphorylation: QYYGFSHtVGRLRRD | function: activity, induced | PMID 32186440
- S824 phosphorylation: LRRDRWSsVVPRVVE | function: activity, induced; molecular association, regulation; intracellular localization | protein binding: STIM1 (disrupted) | PMID 19661060; 25972993; 32186440

Protein type: Channel, cation; Membrane protein, integral; Membrane protein, multi-pass
UniProt: Q9HBA0
